ybgQPOD
Escherichia coli K-12 MG1655, RegulonDB 14.5

Location: 747921-752795, reverse strand
Promoter sequences: the transcription start is the capital letter

Genes in order:
1. ybgD (b0719): putative fimbrial protein YbgD
2. ybgQ (b0718): putative fimbrial usher protein YbgQ
3. ybgP (b0717): putative fimbrial chaperone YbgP
4. ybgO (b0716): putative fimbrial protein YbgO

Transcription units:
- ybgD, ybgQ, ybgP, ybgO. Unrated evidence, PMID 20345943.
- ybgD. Weak evidence.
